MNXR190406: Acyl Coenzyme A Oxidase

Reaction: (2E)-hexacosenoyl-CoA + H2O2 = hexacosanoyl-CoA + O2
Mass and charge balanced.
Compounds:
- (2E)-hexacosenoyl-CoA (MNXM1103853; chebi:74281), C47H80N7O17P3S, charge -4, SMILES CCCCCCCCCCCCCCCCCCCCCCC/C=C/C(=O)SCCNC(=O)CCNC(=O)[C@H](O)C(C)(C)COP(=O)([O-])OP(=O)([O-])OC[C@H]1O[C@@H](N2C=NC3=C2N=CN=C3N)[C@H](O)[C@@H]1OP(=O)([O-])[O-]
- H2O2 (MNXM732620; chebi:16240), H2O2, charge 0, SMILES [H]OO[H]
- hexacosanoyl-CoA (MNXM1103880; chebi:64868), C47H82N7O17P3S, charge -4, SMILES CCCCCCCCCCCCCCCCCCCCCCCCCC(=O)SCCNC(=O)CCNC(=O)[C@H](O)C(C)(C)COP(=O)([O-])OP(=O)([O-])OC[C@H]1O[C@@H](N2C=NC3=C2N=CN=C3N)[C@H](O)[C@@H]1OP(=O)([O-])[O-]
- O2 (MNXM735438; chebi:15379), O2, charge 0, SMILES O=O
EC numbers: 1.3.3.6 (acyl-CoA oxidase)

The same reaction in each source database:
- BiGG HMR_3057 (Acyl Coenzyme A Oxidase): Hydrogen peroxide + (2E)-Hexacosenoyl Coenzyme A = Hexacosanoyl CoA  n C260CoA  C47H82N7O17P3S + O2 O2
- Rhea 78631: hexacosanoyl-CoA + O2 = (2E)-hexacosenoyl-CoA + H2O2
- ModelSEED rxn35689 (acyl-CoA oxidase; ACYL-COA-OXIDASE-RXN.c.metaexp.CPD-14283_CPD1G-277; acyl coenzyme A oxidase; acyl-CoA:oxygen 2-oxidoreductase; fatty acyl-CoA oxidase; fatty acyl-coenzyme A oxidase): O2 + cerotoyl-CoA = H2O2 + (2E)-cerotenoyl-CoA
- ModelSEED rxn35697 (acyl-CoA oxidase; ACYL-COA-OXIDASE-RXN.x.metaexp.CPD-14283_CPD1G-277; acyl coenzyme A oxidase; acyl-CoA:oxygen 2-oxidoreductase; fatty acyl-CoA oxidase; fatty acyl-coenzyme A oxidase): O2 + cerotoyl-CoA = H2O2 + (2E)-cerotenoyl-CoA
- VMH HMR_3057: O2 + Hexacosanoyl-CoA (n-C26:0CoA) => Hydrogen peroxide + (2E)-Hexacosenoyl Coenzyme A
